Organism: Homo sapiens

Regulation collected from pathway and interaction resources:
TAF1 (Transcription initiation factor TFIID subunit 1) acts on [this gene product] [HPRD, PhosphoPoint, SPIKE, Wang; PMID 14580349, 9045704, 16713569]
E2F4 (Transcription factor E2F4) regulates transcription of [this gene product] [HTRIdb, PAZAR, ReMap, DoRothEA confidence B; PMID 17531812]
Binding partners, no direction known: GTF2A1 [HINT, Wang; PMID 33795473]; GTF2A2 [HINT, Wang; PMID 33795473]; GTF2E2 [HINT, Wang; PMID 33795473, 33958484]; TAF10 [HINT, HPRD, Wang; PMID 23292512, 30442764, 33795473, 33958484, 36201575, 38127763, 9603525, 14580349]; TAF11 [HPRD, Wang; PMID 14580349, 9045704]; TAF12 [HINT, HPRD, Wang; PMID 33795473, 33961781, 35271311, 14580349, 9045704]; TAF4 [HINT, HPRD, Wang; PMID 23292512, 30442764, 33795473, 33958484, 36201575, 38127763, 14580349]; [this gene product] [DIP, HINT, IntAct; PMID 17227857, 30510221]; TAF6 [HINT, HPRD, Wang; PMID 10523658, 17355863, 23292512, 30442764, 30510221, 33795473, 33958484, 36201575, 38127763, 14580349, 9045704]; TAF8 [HINT, HPRD; PMID 17375202, 23292512, 30442764, 33795473, 33958484, 33961781, 36201575, 38127763, 14580349]; TAF9 [HINT, HPRD, Wang; PMID 17355863, 23292512, 30442764, 30510221, 33795473, 33958484, 36201575, 38127763, 14580349, 9045704]; TBP [HINT, HPRD, Wang; PMID 10373431, 17884155, 19240132, 35271311, 9603525, 9674425, 9045704]

Intercellular roles and location: intracellular

Target: TAF5
Identifier: Q15542
Protein name: Transcription initiation factor TFIID subunit 5